2-deoxy-alpha-D-ribose 1-phosphate degradation (MetaCyc pathway; reactions matched in BKMS-react)

1. 2-deoxy-D-ribose 5-phosphate = D-glyceraldehyde 3-phosphate + acetaldehyde
   enzyme: deoxyribose-phosphate aldolase (EC 4.1.2.4) [Homo sapiens DERA; Mus musculus Dera; Escherichia coli K-12 deoC; Bacillus subtilis subsp. subtilis str. 168 deoC]
   note: natural substrates
   ids: KEGG R01066; MetaCyc DEOXYRIBOSE-P-ALD-RXN; SABIO-RK 64; BRENDA BR371
2. Deoxyribose 1-phosphate = Deoxyribose 5-phosphate
   enzyme: phosphoglucomutase (alpha-D-glucose-1,6-bisphosphate-dependent) (EC 5.4.2.2) [Homo sapiens PGM1, PGM2; Mus musculus Pgm1, Pgm2; Saccharomyces cerevisiae S288C PGM1, PGM2; Escherichia coli K-12 pgm; Arabidopsis thaliana At1g23190, At1g70730, PGMP; Bacillus subtilis subsp. subtilis str. 168 pgcA]; phosphopentomutase (EC 5.4.2.7) [Homo sapiens PGM2; Mus musculus Pgm2; Saccharomyces cerevisiae S288C PRM15; Escherichia coli K-12 deoB; Bacillus subtilis subsp. subtilis str. 168 drm]; phosphomannomutase (EC 5.4.2.8) [Homo sapiens PMM1, PMM2; Mus musculus Pmm1, Pmm2; Saccharomyces cerevisiae S288C SEC53; Escherichia coli K-12 manB; Arabidopsis thaliana PMM]
   note: intermediate (see [CPD:C04175]); natural substrates
   ids: KEGG R02749; MetaCyc D-PPENTOMUT-RXN; SABIO-RK 87; BRENDA BS1184
3. acetaldehyde + CoA + NAD+ = acetyl-CoA + NADH + H+
   enzyme: acetaldehyde dehydrogenase (acetylating) (EC 1.2.1.10) [Escherichia coli K-12 mhpF, adhE, eutE]; hexadecanal dehydrogenase (acylating) (EC 1.2.1.42); butanal dehydrogenase (EC 1.2.1.57); propanal dehydrogenase (CoA-propanoylating) (EC 1.2.1.87)
   note: natural substrates
   ids: KEGG R00228; MetaCyc ACETALD-DEHYDROG-RXN; SABIO-RK 163; BRENDA BR36771
Gene names in square brackets are Swiss-Prot proteins with that EC number.